Folate metabolism (part 1 of 2)
Bos taurus pathway, WikiPathways WP1075
This pathway was inferred from Homo sapiens pathway WP176_96337] with a 82.0% conversion rate.
Classified as: folate metabolic pathway

The folic acid-centred micronutrient biological network. The most relevant biochemical processes related to folic acid in the context of metabolism, oxidation and inflammation are represented. Also, the compartmental separation (intracellular vs. plasma) is presented, identifying the folic acid centred plasma metabolome.

Steps of the pathway (the order is not curated; it follows the arrows of the diagram):
1. Magnesium -> Magnesium (From intracellular part to the plasma)
2. Riboflavin + ATP => FMN + ADP (catalysed by RFK)
3. FMN + ATP => FAD + ADP (catalysed by FLAD1)
4. TP53 -| IL6 (this step inhibits IL2)
5. IL6 stimulates CRP
6. IL6 stimulates Fibrinogen
7. IL6 -> IL6 (From intracellular part to the plasma)
8. CRP stimulates ICAM1
9. Fibrinogen -> Fibrin (catalysed by F2)
10. Fibrinogen -> Fibrinogen (From intracellular part to the plasma)
11. Fibrin -> D-dimer (catalysed by PLG)
12. Fibrin -> Fibrin (From intracellular part to the plasma)
13. D-dimer -> D-dimer (From intracellular part to the plasma)
14. S-Adenosylmethionine -> S-Adenosylhomocysteine
15. S-Adenosylmethionine -> S-Adenosylmethionine (From intracellular part to the plasma)
16. S-Adenosylhomocysteine -> Homocysteine (catalysed by AHCY)
17. S-Adenosylhomocysteine -> S-Adenosylhomocysteine (From intracellular part to the plasma)
18. Homocysteine -| GPX 4:GPX3:GPX6 (GPX5):GPX2:GPX 1 complex
19. Homocysteine -> Methionine (requires 5-methyl-THF, Cob(I)alamin, Zinc; catalysed by MTR)
20. Homocysteine => S-nitrosohomocysteine
21. Homocysteine stimulates (H₂O₂, HOCl, O₃, O₂)
22. Homocysteine -> Cystathionine (catalysed by CBS; requires Pyridoxal 5'-phosphate, Serine)
23. Homocysteine stimulates CCL2
24. Homocysteine stimulates Group object (NFKB1:RELA:NFKB2 complex)
25. Homocysteine stimulates F7
26. Homocysteine -> Homocysteine (From intracellular part to the plasma)
27. Methionine => S-Adenosylmethionine (catalysed by MAT1A)
28. Methionine -> Methionine (From intracellular part to the plasma)
29. Cystathionine -> Cysteine (catalysed by CTH)
30. Cysteine -> Cysteine (From intracellular part to the plasma)
31. CCL2 -> CCL2 (From intracellular part to the plasma)
32. Group object (NFKB1:RELA:NFKB2 complex) is required for TP53
33. Group object (NFKB1:RELA:NFKB2 complex) is required for IL6
34. Group object (NFKB1:RELA:NFKB2 complex) is required for IL2
35. Group object (NFKB1:RELA:NFKB2 complex) is required for TNF
36. Group object (NFKB1:RELA:NFKB2 complex) is required for IL1B
37. Group object (NFKB1:RELA:NFKB2 complex) is required for IFNG
38. Group object (NFKB1:RELA:NFKB2 complex) is required for ICAM1
39. IL2 -> IL2 (From intracellular part to the plasma)
40. TNF stimulates ICAM1
41. TNF -| INSR
42. TNF -> TNF (From intracellular part to the plasma)
43. IL1B -> IL1B (From intracellular part to the plasma)
44. IFNG stimulates ICAM1
45. IFNG -> IFNG (From intracellular part to the plasma)
46. IFNG stimulates FOLR2
47. F7 stimulates F2
48. F7 -> F7 (From intracellular part to the plasma)
49. F2 -> F2 (From intracellular part to the plasma)
50. GPX3 -> GPX3 (From intracellular part to the plasma)
51. 8-OHdG -> 8-OHdG (From intracellular part to the plasma)
52. Manganese binds SOD2
53. Manganese -> Manganese (From intracellular part to the plasma)
54. SOD3 -> SOD3 (From intracellular part to the plasma)
55. Zinc -> Zinc (From intracellular part to the plasma)
56. O₂ -> H₂O₂ (catalysed by Group object (SOD3, SOD1, SOD2))
57. H₂O₂ stimulates TP53
58. H₂O₂ -> H₂O (catalysed by GPX 4:GPX3:GPX6 (GPX5):GPX2:GPX 1 complex)
59. H₂O₂ -> O₂ (catalysed by CAT)
60. H₂O₂ -> HOCl (catalysed by MPO; requires Chlorine; bound by NO)
61. MPO -> MPO (From intracellular part to the plasma)
62. GAR -> FGAR (catalysed by GART)
63. NADP+ -> NADP+ (From intracellular part to the plasma)
64. NADPH -> NADPH (From intracellular part to the plasma)
65. Chlorine -> Chlorine (From intracellular part to the plasma)
66. L-Arginine + NADPH -> NO + NADP+ (requires Tetrahydrobiopterin; catalysed by NOS)
67. NO stimulates TP53
68. NO -> NO (From intracellular part to the plasma)
69. Iron is required for Heme
70. Iron -> Iron (From intracellular part to the plasma)
71. Heme binds CAT
72. Heme binds CBS
73. PGE1 -> PGE1 (From intracellular part to the plasma)
74. PGE2 -> PGE2 (From intracellular part to the plasma)
75. PGF2a -> PGF2a (From intracellular part to the plasma)
76. Thromboxane A2 => Thromboxane B2
77. Thromboxane B2 -> Thromboxane B2 (From intracellular part to the plasma)
78. SERPINA3-7 (LOC784932) -| LDLR
79. SERPINA3-7 (LOC784932) -> SERPINA3-7 (LOC784932) (From intracellular part to the plasma)
80. Pyridoxal 5'-phosphate modifies CRP
81. Pyridoxal 5'-phosphate stimulates PGE1
82. Pyridoxal 5'-phosphate -> Pyridoxal 5'-phosphate (From intracellular part to the plasma)
83. Serine -> Glycine (catalysed by SHMT2)
84. Serine -> Serine (From intracellular part to the plasma)
85. Glycine -> Glycine (From intracellular part to the plasma)
86. Nitrotyrosine -> Nitrotyrosine (From intracellular part to the plasma)
87. RNS -> (NO, NO₂, HNO₂, ONOO/ONOOH) (dashed line; is composed of)
88. F2-Isoprostane -> 8-Isoprostaglandin F2a (dashed line; is composed of)
89. F2-Isoprostane -> F2-Isoprostane (From intracellular part to the plasma)
90. 8-Isoprostaglandin F2a -> 8-Isoprostaglandin F2a (From intracellular part to the plasma)
91. oxLDL -> oxLDL (From intracellular part to the plasma)
92. Folate modifies TP53
93. Folate stimulates Group object (SOD3, SOD1, SOD2)
94. Folate -> 5-methyl-THF (dashed line; is composed of)
95. Folate stimulates Tetrahydrobiopterin
96. Folate modifies CCL2
97. Folate -> Folic acid (dashed line; is composed of)
98. Folate modifies LDL (this step modifies HDL)
99. Folate modifies CRP
100. Folate modifies Fibrinogen
101. Folate -> Folate (From intracellular part to the plasma)
102. 5-methyl-THF -> THF (catalysed by MTR)
103. 5-methyl-THF -> 5-methyl-THF (From intracellular part to the plasma)
104. THF => 5,10-Methylene-THF (catalysed by SHMT2)
105. 5,10-Methylene-THF -> 5,10-Methenyl-THF + NADP+ (catalysed by MTHFD1)
106. 5,10-Methylene-THF + NADPH -> 5-methyl-THF + NADP+ (catalysed by MTHFR; requires FAD)
107. 5,10-Methenyl-THF + NADPH -> 10-Formyl-THF + NADP+ (requires Magnesium; catalysed by MTHFD2)
108. 5,10-Methenyl-THF => (11S)-hydroxymethylene-THF
109. 10-Formyl-THF -> THF (catalysed by GART)
110. (11S)-hydroxymethylene-THF -> 10-Formyl-THF
111. (11S)-hydroxymethylene-THF => (11R)-hydroxymethylene-THF
112. (11R)-hydroxymethylene-THF -> 5-Formyl-THF (catalysed by SHMT1)
113. 5-Formyl-THF + ATP -> 5,10-Methenyl-THF + ADP (catalysed by MTHFS)
114. Folic acid => Dihydrofolate
115. Folic acid -> Folic acid (From intracellular part to the plasma)
116. Dihydrofolate + NADPH -> THF + NADP+ (catalysed by DHFR)
117. LDL => oxLDL (also taking part, side not shown in the drawing: NADPH; inhibited by S-nitrosohomocysteine; stimulated by Homocysteine, MPO; acted on by Folate, INS, LDL; with LDLR, SLC19A1, FOLR4, FOLR1, SLC46A1, INSR, FOLR2, FOLR3)
118. LDL -> LDL (From intracellular part to the plasma)
119. APOA1 => APOA1
120. APOA1 -> HDL/APOA1 (bound by HDL)
121. APOA1 -> APOA1 (From intracellular part to the plasma)
122. HDL/APOA1 => HDL-C (stimulated by ABCA1; bound by Cholesterol)
123. HDL-C -> HDL-C (From intracellular part to the plasma)
124. SAA1 -> HDL/SAA (bound by HDL)
125. HDL/SAA => HDL-C (stimulated by ABCA1, SCARB1)
126. SAA2 -> HDL/SAA
127. SAA3 -> HDL/SAA
128. SAA4 -> HDL/SAA
129. APOB -> VLDL/APOB (bound by VLDL)
130. APOB -> APOB (From intracellular part to the plasma)
131. VLDL/APOB => VLDL-TAG (bound by TAG)
132. VLDL-TAG -> VLDL-TAG (From intracellular part to the plasma)
133. IL4 stimulates FOLR2
134. IL4 -> IL4 (From intracellular part to the plasma)
135. HDL -> HDL (From intracellular part to the plasma)
136. Cholesterol -> Cholesterol (From intracellular part to the plasma)
137. SERPINE1 -| PLAT
138. SERPINE1 -> SERPINE1 (From intracellular part to the plasma)
139. PLAT stimulates PLG
140. PLAT -> PLAT (From intracellular part to the plasma)
141. PLG -> PLG (From intracellular part to the plasma)
142. CSF1 stimulates FOLR2
143. CSF1 -> CSF1 (From intracellular part to the plasma)
144. TAG -> TAG (From intracellular part to the plasma)
145. Cob(I)alamin -> Cob(II)alamin
146. Cob(I)alamin -> Cob(I)alamin (From intracellular part to the plasma)
147. Cob(II)alamin + NADPH -> Cob(I)alamin + NADP+ (stimulated by S-Adenosylmethionine; catalysed by MTRR; requires FAD)
148. Cob(II)alamin -| MTR
149. VLDL -> VLDL (From intracellular part to the plasma)
150. HBA => HbA1c
151. HbA1c -> HbA1c (From intracellular part to the plasma)
152. INS stimulates Tetrahydrobiopterin
153. INS -| VLDL
154. INS -> INS (From intracellular part to the plasma)
155. Glucose binds HBA
156. Glucose stimulates INS
157. Glucose binds HBG (LOC107131172)
158. Glucose binds ALB
159. Glucose -> Glucose (From intracellular part to the plasma)
160. HBG (LOC107131172) => HbA1c
161. ALB -> Fructosamine
162. ALB -> ALB (From intracellular part to the plasma)
163. Fructosamine -> Fructosamine (From intracellular part to the plasma)

Also drawn, without a connecting line: O₃; NO₂; ONOO/ONOOH; HNO₂

Gene products (64): NFKB1, FOLR1, RELA, CCL2, TP53, FOLR3, SLC19A1, NFKB2, FOLR2, SLC46A1, MTHFD2, MTRR, MAT1A, MTHFD1, MTR, AHCY, SHMT2, DHFR, CBS, MPO, CAT, PLAT, F7, PLG, F2, SERPINE1, GPX 4, SOD3, RFK, GPX3, CTH, GPX5, GPX2, MTHFR, GART, MTHFS, SHMT1, SOD1, LOC784932, APOB, APOA1, SAA1, ABCA1, SAA4, SAA2, SCARB1, SAA3, LDLR, SOD2, IL1B, IL2, CRP, LOC107131172, INSR, HBA, IFNG, IL4, CSF1, ALB, INS, ICAM1, TNF, IL6, FLAD1

Small molecules: PGE1, F2-Isoprostane, 8-Isoprostaglandin F2a, PGE2, Thromboxane B2, Thromboxane A2, PGF2a, NADP+, Cysteine, H₂O₂, (11S)-hydroxymethylene-THF, 5,10-Methylene-THF, 5,10-Methenyl-THF, 5-Formyl-THF, 10-Formyl-THF, (11R)-hydroxymethylene-THF, GAR, FGAR, Dihydrofolate, 5-methyl-THF, Folate, H₂O, Heme, THF, NADPH, Manganese, Folic acid, RNS, Homocysteine, Pyridoxal 5'-phosphate, Glycine, L-Arginine, Serine, LDL, HDL/APOA1, TAG, Cholesterol, HDL/SAA, HDL, oxLDL, VLDL, FMN, HDL-C, VLDL-TAG, VLDL/APOB, O₂, Cob(I)alamin, FAD, 8-OHdG, Cob(II)alamin, ADP, Magnesium, Chlorine, S-nitrosohomocysteine, Cystathionine, ATP, Zinc, NO, HOCl, O₃, NO₂, HNO₂, Riboflavin, S-Adenosylmethionine, Methionine, S-Adenosylhomocysteine, ONOO/ONOOH, Nitrotyrosine, Tetrahydrobiopterin, Glucose, Fructosamine, Iron

Diagram labels: LEGEND; Micronutrients; Selenoproteins; Enzymes; Other proteins; Apoptosis; Cofactors; Metabolites; Transcription factor; Process or metabolism involved in Se Pathway; Overarching process; Selenium status; DNA oxidation; Catalysis; Reaction; Conversion; Cofactor conversion; Necessary stimulation; Stimulation; Inhibition; Binding; Cleavage; Negative Effect; is composed of; From intracellular part to the plasma; Biomarker for; Protein*; Protein with polymorphism; Protein tyrosine nitration; Lipid peroxidation; Lipoprotein melabolism; Prostaglandins metabolism; Glycogenesis; Intracellular; Plasma
Notes on components:
- NFKB1: nuclear factor NF-kappa-B p50 subunit
- FOLR1: folate receptor 1 (adult)
- PGE1: Prostaglandin E1
- RELA: nuclear factor of kappa light polypeptide gene enhancer in B-cells 3, p65
- CCL2: Monocyte Chemotactic Protein 1
- TP53: tumor protein p53
- FOLR4: folate receptor 4 (delta) homolog (mouse)
- FOLR3: folate receptor 3 (gamma)
- SLC19A1: solute carrier family 19 (folate transporter), member 1
- PGE2: Prostaglandin E2
- NFKB2: nuclear factor of kappa light polypeptide gene enhancer in B-cells 2
- PGF2a: Prostaglandin F2a
- FOLR2: folate receptor 2 (fetal)
- SLC46A1: solute carrier family 46 (folate transporter), member 1
- MTHFD2: methylenetetrahydrofolate dehydrogenase (NADP+ dependent) 2, methenyltetrahydrofolate cyclohydrolase
- MTRR: 5-methyltetrahydrofolate-homocysteine methyltransferase reductase
- MAT1A: Methionine adenosyltransferase
- MTHFD1: methylenetetrahydrofolate dehydrogenase (NADP+ dependent) 1
- MTR: 5-methyltetrahydrofolate-homocysteine methyltransferase
- MTR: Also known as MS
- AHCY: Adenosylhomocysteinase
- SHMT2: Serine hydroxymethyltransferase
- DHFR: Dihydrofolate reductase
- CBS: cystathionine-beta-synthase
- NADP+: Nicotinamide adenine dinucleotide phosphate-Oxidized
- MPO: Myeloperoxidase
- NOS: Nitric oxide synthase
- PLAT: plasminogen activator, tissue
- F7: coagulation factor VII (serum prothrombin conversion accelerator)
- F2: coagulation factor II (thrombin)
- SERPINE1: Serpin peptidase inhibitor, clade E (nexin, plasminogen activator inhibitor type 1), member 1
- GPX 4: Selenoprotein-glutathione peroxidase 4
- H₂O₂: Hydrogen peroxide
- (11S)-hydroxymethylene-THF: (11S)-hydroxymethylenetetrahydrofolate
- 5,10-Methylene-THF: 5,10-Methylenetetrahydrofolate
- 5,10-Methenyl-THF: 5,10-Methenyltetrahydrofolic acid
- 5-Formyl-THF: 5-Formyltetrahydrofolate
- 10-Formyl-THF: 10-formyltetrahydrofolate
- (11R)-hydroxymethylene-THF: (11R)-hydroxymethylenetetrahydrofolate
- GAR: glycinamide ribonucleotide
- FGAR: formylglycinamide ribonucleotide
- 5-methyl-THF: 5-methyltetrahydrofolate
- 5-methyl-THF: Predominant food folate
- Folate: Generic term used to denote both naturally occurring folate in foods (food folate) and the synthetic form of the vitamin (folic acid).
- SOD3: superoxide dismutase 3, extracellular
- RFK: riboflavin kinase
- H₂O: Glutathione disulfide
- GPX3: Selenoprotein-glutathione peroxidase 3
- CTH: cystathionase
- THF: Tetrahydrofolic acid
- NADPH: Nicotinamide adenine dinucleotide phosphate-Reduced
- GPX6 (GPX5): Selenoprotein-glutathione peroxidase 6
- Folic acid: Synthetic folate
- GPX2: Selenoprotein-glutathione peroxidase 2
- GPX 1: Selenoprotein-glutathione peroxidase 1
- RNS: reactive nitrogen species
- MTHFR: 5,10-methylenetetrahydrofolate reductase
- MTHFR: Homozygous of (MTHFR) 677C-T variant may have enzyme activities up to 50% lower than those without the polymorphism increasing the risk of hyperhomocysteinemia
- GART: phosphoribosylglycinamide formyltransferase, phosphoribosylglycinamide synthetase, phosphoribosylaminoimidazole synthetase
- MTHFS: 5,10-methenyltetrahydrofolate synthetase (5-formyltetrahydrofolate cyclo-ligase)
- SHMT1: Serine hydroxymethyltransferase 1 (soluble)
- SOD1: superoxide dismutase 1, soluble
- LDL: low-density lipoprotein
- SERPINA3-7 (LOC784932): alpha-1-antichymotrypsin
- SERPINA3-7 (LOC784932): serpin peptidase inhibitor, clade A (alpha-1 antiproteinase, antitrypsin), member 3
- APOB: apolipoprotein B
- HDL/APOA1: high-density lipoprotein
- HDL/APOA1: ApoA-I is present on the majority of HDL particles and constitutes aprox 70% of the apolipoprotein content of HDL particles
- APOA1: apolipoprotein A-I
- TAG: Triacylglycerol
- HDL/SAA: high-density lipoprotein
- HDL/SAA: SAA circulates in plasma as a constituent of high density lipoproteins (HDL).
- HDL: high-density lipoprotein
- SAA1: serum amyloid A1
- oxLDL: oxidized low-density lipoprotein
- ABCA1: ATP-binding cassette, sub-family A (ABC1), member 1
- SAA4: serum amyloid A4, constitutive
- SAA2: serum amyloid A2
- SCARB1: scavenger receptor class B, member 1
- SAA3: serum amyloid A3 pseudogene
- VLDL: very-low-density lipoprotein
- FMN: Flavin Mononucleotide
- APOA1: Nitrotyrosinated apolipoprotein A-I
- HDL-C: high-density lipoprotein cholesterol
- HDL-C: Cholesterol transport
- VLDL-TAG: very-low-density lipoprotein-triglyceride
- VLDL-TAG: Triglyceride transport
- VLDL/APOB: very-low-density lipoprotein
- VLDL/APOB: The VLDL is produced in the liver, contains one molecule of apoB100
- LDLR: low density lipoprotein receptor
- Cob(I)alamin: Reduced cobalamin
- FAD: Flavin adenine dinucleotide
- 8-OHdG: 8-Hydroxy-deoxyguanosine
- Cob(II)alamin: oxidized cobalamin
- ADP: Adenosine diphosphate
- SOD2: superoxide dismutase 2, mitochondrial
- ATP: Adenosine triphosphate
- NO₂: Nitrogen dioxide
- IL1B: interleukin 1, beta
- IL2: interleukin 2
- CRP: C-reactive protein, pentraxin-related
- HBG (LOC107131172): hemoglobin, beta
- INSR: Insulin receptor
- HBA: hemoglobin, alpha 1
- IFNG: interferon, gamma
- HbA1c: Glycated hemoglobin
- IL4: interleukin 4
- CSF1: colony stimulating factor 1 (macrophage)
- ICAM1: soluble intercellular adhesion molecule 1
- TNF: tumor necrosis factor (TNF superfamily, member 2)
- IL6: interleukin 6 (interferon, beta 2)
- ONOO/ONOOH: Peroxynitrite
- FLAD1: FAD1 flavin adenine dinucleotide synthetase homolog (S. cerevisiae)
Literature for components:
- FOLR1: PMID 19951991
- PGE1: PMID 9627909, 12831960
- F2-Isoprostane: PMID 18522490
- CCL2: PMID 19625220
- 8-Isoprostaglandin F2a: PMID 18522490
- TP53: PMID 10720158, 19822456, 11447225, 1652755, 8877730, 16990795
- FOLR4: PMID 19951991
- PGE1: PMID 9627909
- FOLR3: PMID 19951991
- SLC19A1: PMID 18524888
- PGE2: PMID 18420277, 12432931
- Thromboxane B2: PMID 3790723
- Thromboxane A2: PMID 3790723, 18420277, 12432933
- PGF2a: PMID 18420277, 12432932
- FOLR2: PMID 19951991
- SLC46A1: PMID 18524888
- MTHFD2: PMID 11001804
- MTRR: PMID 9501215, 10484769
- MAT1A: PMID 10720158
- MTHFD1: PMID 11001804, 19167960
- MTR: PMID 9587024, 19450180, 10833329, 10484769
- AHCY: PMID 19619139
- SHMT2: PMID 10716626, 11001804
- DHFR: PMID 12569109, 19706381, 15817466
- CBS: PMID 17534535, 9587024
- MPO: PMID 15689384, 16698314, 16430221, 11090610
- NOS: PMID 12831960
- CAT: PMID 10842581, 18498226
- PLAT: PMID 11460480
- F7: PMID 19674315, 10653827
- PLG: PMID 11460480
- F2: PMID 15837518, 19674315
- SERPINE1: PMID 11460480
- (11S)-hydroxymethylene-THF: PMID 11001804
- 5,10-Methylene-THF: PMID 12569109, 11001804
- 5,10-Methenyl-THF: PMID 11001804
- 5-Formyl-THF: PMID 11001804
- 10-Formyl-THF: PMID 11001804
- (11R)-hydroxymethylene-THF: PMID 11001804
- GAR: PMID 11001804, 17198385
- FGAR: PMID 11001804, 17198385
- Dihydrofolate: PMID 12569109
- 5-methyl-THF: PMID 12569109, 10833329
- Folate: PMID 12569109
- Folate: PMID 12569109, 10720158, 19951991, 18524888, 19740703, 15668660, 19628033, 15016776, 19625220, 11956665
- RFK: PMID 14580199
- CTH: PMID 9587024
- Heme: PMID 18498226, 10842581, 17534535
- THF: PMID 12569109
- Folic acid: PMID 19450180, 12569109, 9085163
- RNS: PMID 10842581, 19415921
- MTHFR: PMID 19450180, 12569109
- GART: PMID 11001804, 17198385
- MTHFS: PMID 11001804
- SHMT1: PMID 11001804
- Homocysteine: PMID 10653827
- Homocysteine: PMID 10653827, 10833329, 18562168, 19854035, 17583675, 11447214, 14999406, 19625220
- Pyridoxal 5'-phosphate: PMID 6371429, 12209373
- Pyridoxal 5'-phosphate: PMID 6371429, 12209373, 12831960
- Glycine: PMID 11001804, 10716626
- L-Arginine: PMID 19628033
- Serine: PMID 11001804, 10716626
- LDL: PMID 18987785, 16698314, 17311055, 18562168, 15016776
- SERPINA3-7 (LOC784932): PMID 10048303, 1848582
- APOB: PMID 17511631
- HDL/APOA1: PMID 15976321
- APOA1: PMID 15976321
- TAG: PMID 17511631
- Cholesterol: PMID 15976321
- HDL/SAA: PMID 15976321, 4086942, 16120612
- HDL: PMID 15976321, 15016776
- SAA1: PMID 15976321, 4086942
- oxLDL: PMID 18987785, 16698314, 17311055, 18562168
- ABCA1: PMID 15976321, 16120612
- SAA4: PMID 15976321, 4086942
- SAA2: PMID 15976321, 4086942
- SCARB1: PMID 16120612
- SAA3: PMID 15976321, 4086942
- VLDL: PMID 17511631, 18927507
- FMN: PMID 11761328
- APOA1: PMID 15314690
- HDL-C: PMID 15976321
- VLDL-TAG: PMID 17511631
- VLDL/APOB: PMID 17511631
- LDLR: PMID 10048303
- O₂: PMID 10064852
- Cob(I)alamin: PMID 10484769, 9501215, 11533328
- FAD: PMID 11761328
- 8-OHdG: PMID 2602371
- FAD: PMID 10484769
- Cob(II)alamin: PMID 10484769, 9501215
- S-nitrosohomocysteine: PMID 14999406
- NO: PMID 11090610, 16430221, 19822456, 14999406
- NO: PMID 11090610, 16430221
- IL1B: PMID 8413223
- IL2: PMID 8877730, 2497518
- Fibrinogen: PMID 11251339, 11956665
- IL1B: PMID 8413223, 19854035
- CRP: PMID 19803417, 17960332, 17311055, 16202558, 15668660, 12831960
- HBG (LOC107131172): PMID 11307174
- INSR: PMID 9368067, 17049925
- HBA: PMID 11307174
- Fibrin: PMID 15837518, 11460480
- IFNG: PMID 16835236
- HbA1c: PMID 11307174
- IL4: PMID 8877730
- CSF1: PMID 19951991
- ALB: PMID 19024248
- D-dimer: PMID 11460480, 19413181
- INS: PMID 9368067, 17713401, 18927507
- IFNG: PMID 1542667, 16202558
- ICAM1: PMID 16202558, 14677018, 17583675
- IFNG: PMID 1542667
- TNF: PMID 2181276, 19854035, 16202558, 9368067
- TNF: PMID 2181276
- IL6: PMID 1652755, 18209571
- IL6: PMID 1652755, 18209571, 19854035, 11251339
- Riboflavin: PMID 19403631
- S-Adenosylmethionine: PMID 12569109, 10484769, 11017945, 10720158
- Methionine: PMID 15680219, 12569109, 10833329
- S-Adenosylhomocysteine: PMID 12569109, 18203897
- Methionine: PMID 15680219
- S-Adenosylmethionine: PMID 12569109, 10484769, 11017945
- Nitrotyrosine: PMID 19415921
- Tetrahydrobiopterin: PMID 19628033
- Glucose: PMID 17713401, 11307174
- Fructosamine: PMID 19024248
- Iron: PMID 12895592
- FLAD1: PMID 14580199, 19375431
References:
- Yun J et al. (2009) Associations of plasma homocysteine level with brachial-ankle pulse wave velocity, LDL atherogenicity, and inflammation profile in healthy men. Nutr Metab Cardiovasc Dis. PMID 19854035
- Doo YC et al. (2005) Associations between C-reactive protein and circulating cell adhesion molecules in patients with unstable angina undergoing coronary intervention and their clinical implication. Clin Cardiol. PMID 15704532
- Selhub J. (1999) Homocysteine metabolism. Annu Rev Nutr. PMID 10448523
- Huerta C et al. (2009) Structure and mechanism of a eukaryotic FMN adenylyltransferase. J Mol Biol. PMID 19375431
- Lu C et al. (2006) Identification and characterization of selenoprotein K: an antioxidant in cardiomyocytes. FEBS Lett.. PMID 16962588
- Karthikeyan S et al. (2003) Ligand binding-induced conformational changes in riboflavin kinase: structural basis for the ordered mechanism. Biochemistry. PMID 14580199
- Mancini JA et al. (1993) 5-lipoxygenase-activating protein is an arachidonate binding protein. FEBS Lett. PMID 8440384
- Chen D et al. (2006) Identification and functional characterization of hCLS1, a human cardiolipin synthase localized in mitochondria. Biochem J. PMID 16716149
- Bai YP et al. (2007) Rosiglitazone attenuates NF-kappaB-dependent ICAM-1 and TNF-alpha production caused by homocysteine via inhibiting ERK1/2/p38MAPK activation. Biochem Biophys Res Commun. PMID 17583675
- Houssa B et al. (1997) Cloning of a novel human diacylglycerol kinase (DGKtheta) containing three cysteine-rich domains, a proline-rich region, and a pleckstrin homology domain with an overlapping Ras-associating domain. J Biol Chem. PMID 9099683
- Horrobin DF (1993) Fatty acid metabolism in health and disease: the role of delta-6-desaturase. Am J Clin Nutr. PMID 8386433
- Singh S et al. (2007) Properties of an unusual heme cofactor in PLP-dependent cystathionine beta-synthase. Nat Prod Rep. PMID 17534535
- Hiscott J et al. (1993) Characterization of a functional NF-kappa B site in the human interleukin 1 beta promoter: evidence for a positive autoregulatory loop. Mol Cell Biol. PMID 8413223
- Laden BP et al. (2000) Cloning, heterologous expression, and enzymological characterization of human squalene monooxygenase. Arch Biochem Biophys. PMID 10666321
- Kalpakcioglu B et al. (2008) The interrelation of glutathione reductase, catalase, glutathione peroxidase, superoxide dismutase, and glucose-6-phosphate in the pathogenesis of rheumatoid arthritis. Clin Rheumatol. PMID 17912575
- Bailey JM et al. (1983) Characterization of 11-HETE and 15-HETE, together with prostacyclin, as major products of the cyclooxygenase pathway in cultured rat aorta smooth muscle cells. J Lipid Res. PMID 6418841
- Shields DJ et al. (2003) Membrane topography of human phosphatidylethanolamine N-methyltransferase. J Biol Chem. PMID 12431977
- Chatterjee S et al. (1987) UDPgalactose:glucosylceramide beta 1----4-galactosyltransferase activity in human proximal tubular cells from normal and familial hypercholesterolemic homozygotes. Biochim Biophys Acta. PMID 3099851
- http://lpi.oregonstate.edu/infocenter/vitamins/fa/ Folic acid Linus Pauling Institute.
- Kamagate A et al. (2008) FoxO1 integrates insulin signaling to VLDL production. Cell Cycle. PMID 18927507
- Panee J et al. (2007) Selenoprotein H is a redox-sensing high mobility group family DNA-binding protein that up-regulates genes involved in glutathione synthesis and phase II detoxification. J Biol Chem. PMID 17526492
- Barth E et al. (2007) Glucose metabolism and catecholamines. Crit Care Med. PMID 17713401
- Aksoy E et al. (2005) Inhibition of phosphoinositide 3-kinase enhances TRIF-dependent NF-kappa B activation and IFN-beta synthesis downstream of Toll-like receptor 3 and 4. Eur J Immunol. PMID 15940673
- Hammarström S (1983) Leukotrienes. Annu Rev Biochem. PMID 6311078
- Schafer BL et al. (1992) Molecular cloning of human mevalonate kinase and identification of a missense mutation in the genetic disease mevalonic aciduria. J Biol Chem. PMID 1377680
- Lu B et al. (2006) Cloning and characterization of a cDNA encoding human cardiolipin synthase (hCLS1). J Lipid Res. PMID 16547353
- Bates CJ et al. (2002) Selenium status and its correlates in a British national diet and nutrition survey: people aged 65 years and over. J Trace Elem Med Biol. PMID 11878747
- https://analysis.ingenuity.com/ Arachidonic Acid Metabolism Ingenuity sofware.
- Schumm K et al. (2006) Regulation of p53 tumour suppressor target gene expression by the p52 NF-kappaB subunit. EMBO J. PMID 16990795
- Yamauchi Y et al. (2007) Plasma membrane rafts complete cholesterol synthesis by participating in retrograde movement of precursor sterols. J Biol Chem. PMID 17916561
- Antonenkov VD et al. (1997) Substrate specificities of 3-oxoacyl-CoA thiolase A and sterol carrier protein 2/3-oxoacyl-CoA thiolase purified from normal rat liver peroxisomes. Sterol carrier protein 2/3-oxoacyl-CoA thiolase is involved in the metabolism of 2-methyl-branched fatty acids and bile acid intermediates. J Biol Chem. PMID 9325339
- Galijasevic S et al. (2006) Myeloperoxidase metabolizes thiocyanate in a reaction driven by nitric oxide. Biochemistry. PMID 16430221
- Zamocky M et al. (2008) Evolution of catalases from bacteria to humans. Antioxid Redox Signal. PMID 18498226
- Morrow JD et al. (1996) The isoprostanes. Current knowledge and directions for future research. Biochem Pharmacol.. PMID 8534261
- Hasan UA et al. (2007) Cell proliferation and survival induced by Toll-like receptors is antagonized by type I IFNs. Proc Natl Acad Sci U S A. PMID 17463087
- Gautier G et al. (2005) A type I interferon autocrine-paracrine loop is involved in Toll-like receptor-induced interleukin-12p70 secretion by dendritic cells. J Exp Med. PMID 15851485
- Reilly IA et al. (1987) Inhibition of thromboxane formation in vivo and ex vivo: implications for therapy with platelet inhibitory drugs. Blood. PMID 3790723
- Needleman P et al. (1979) Triene prostaglandins: prostacyclin and thromboxane biosynthesis and unique biological properties. Proc Natl Acad Sci U S A. PMID 218223
- Holleran WM et al. . PMID 2246616
- Skacel N et al. (2005) Identification of amino acids required for the functional up-regulation of human dihydrofolate reductase protein in response to antifolate Treatment. J Biol Chem. PMID 15817466
- Heirman I et al. (2006) Blocking tumor cell eicosanoid synthesis by GP x 4 impedes tumor growth and malignancy. Free Radic Biol Med. PMID 16413410
- Guan ZZ et al. (1999) Activity of phosphatidylethanolamine-N-methyltransferase in brain affected by Alzheimer's disease. Neurochem Int. PMID 10100195
- Lucock M et al. (2000) Altered folate metabolism and disposition in mothers affected by a spina bifida pregnancy: influence of 677c -->t methylenetetrahydrofolate reductase and 2756a -->g methionine synthase genotypes. Mol Genet Metab. PMID 10833329
- Borzutzky A et al. (2009) Reversible severe combined immunodeficiency phenotype secondary to a mutation of the proton-coupled folate transporter. Clin Immunol. PMID 19740703
- Ferré P (2004) The biology of peroxisome proliferator-activated receptors: relationship with lipid metabolism and insulin sensitivity. Diabetes. PMID 14749265
- Schöneich C (2005) Methionine oxidation by reactive oxygen species: reaction mechanisms and relevance to Alzheimer's disease. Biochim Biophys Acta. PMID 15680219
- Paz K et al. (1997) A molecular basis for insulin resistance. Elevated serine/threonine phosphorylation of IRS-1 and IRS-2 inhibits their binding to the juxtamembrane region of the insulin receptor and impairs their ability to undergo insulin-induced tyrosine phosphorylation. J Biol Chem. PMID 9368067
- Yamashita S et al. (1973) Acyl-donor specificities of partially purified 1-acylglycerophosphate acyltransferase, 2-acylglycerophosphate acyltransferase and 1-acylglycerophosphorylcholine acyltransferase from rat-liver microsomes. Eur J Biochem. PMID 4774123
- Molnar J et al. (2008) Serum selenium concentrations correlate significantly with inflammatory biomarker high-sensitive CRP levels in Hungarian gestational diabetic and healthy pregnant women at mid-pregnancy. Biol Trace Elem Res. PMID 17960332
- Liu YY et al. (1999) Expression of glucosylceramide synthase, converting ceramide to glucosylceramide, confers adriamycin resistance in human breast cancer cells. J Biol Chem. PMID 9873062
- Imai H et al. (1998) Suppression of leukotriene formation in RBL-2H3 cells that overexpressed phospholipid hydroperoxide glutathione peroxidase. J Biol Chem. PMID 9442035
- Araya Z et al. (1999) 6alpha-hydroxylation of taurochenodeoxycholic acid and lithocholic acid by CYP3A4 in human liver microsomes. Biochim Biophys Acta. PMID 10216279
- Lu C et al. (2006) Identification and characterization of selenoprotein K: an antioxidant in cardiomyocytes. FEBS Lett. PMID 16962588
- Petersen Shay K et al. (2008) Is alpha-lipoic acid a scavenger of reactive oxygen species in vivo? Evidence for its initiation of stress signaling pathways that promote endogenous antioxidant capacity. IUBMB Life.. PMID 18409172
- Pikuleva IA et al. (2001) Putative helix F contributes to regioselectivity of hydroxylation in mitochondrial cytochrome P450 27A1. Biochemistry. PMID 11412116
- Shchedrina VA et al. (2009) Structure-function relationships, physiological roles and evolution of mammalian ER-resident selenoproteins. Antioxid Redox Signal. PMID 19747065
- Smith WL (2005) Cyclooxygenases, peroxide tone and the allure of fish oil. Curr Opin Cell Biol. PMID 15780594
- Tomohiro S et al. (2008) Purification and characterization of human phosphatidylserine synthase 1 and 2. Biochem J. PMID 19014349
- Köhrle J et al. (2005) Selenium, the thyroid, and the endocrine system. Endocr Rev. PMID 16174820
- Verrax J et al. (2008) The controversial place of vitamin C in cancer treatment. Biochem Pharmacol. PMID 18938145
- Guimarães MJ et al. (1996) Identification of a novel selD homolog from eukaryotes, bacteria, and archaea: is there an autoregulatory mechanism in selenocysteine metabolism? Proc Natl Acad Sci U S A. PMID 8986768
- Schnedl WJ et al. . PMID 11307174
- Pesch J et al. (1996) Repression of interleukin-2 and interleukin-4 promoters by tumor suppressor protein p53. J Interferon Cytokine Res. PMID 8877730
- Manieri W et al. (2007) Human glycinamide ribonucleotide transformylase: active site mutants as mechanistic probes. Biochemistry. PMID 17198385
- Singh U et al. (2005) Vitamin E, oxidative stress, and inflammation. Annu Rev Nutr.. PMID 16011463
- Serhan CN (1997) Lipoxins and novel aspirin-triggered 15-epi-lipoxins (ATL): a jungle of cell-cell interactions or a therapeutic opportunity? Prostaglandins. PMID 9112289
- Vladimir Kery et al. (1998) Binding of Pyridoxal 5'-Phosphate to the Heme Protein Human Cystathionine -Synthase Biochemistry..
- Moore SA et al. (1995) Docosahexaenoic acid synthesis in human skin fibroblasts involves peroxisomal retroconversion of tetracosahexaenoic acid. J Lipid Res. PMID 8656081
- Baumruker T et al. (2005) The role of sphingosine and ceramide kinases in inflammatory responses. Immunol Lett. PMID 15585321
- Al-Obaidi MK et al. (2000) Relationships between homocysteine, factor VIIa, and thrombin generation in acute coronary syndromes. Circulation. PMID 10653827
- Watanabe K (2002) Prostaglandin F synthase. Prostaglandins Other Lipid Mediat. PMID 12432932
- Malle E et al. (2006) Modification of low-density lipoprotein by myeloperoxidase-derived oxidants and reagent hypochlorous acid. Biochim Biophys Acta. PMID 16698314
- Shen W et al. (2008) Inhibition of TLR activation and up-regulation of IL-1R-associated kinase-M expression by exogenous gangliosides. J Immunol. PMID 18354163
- McCay PB (1985) Vitamin E: interactions with free radicals and ascorbate. Annu Rev Nutr. PMID 2992548
- Isseroff RR et al. . PMID 2448410
- Lijnen HR (2001) Elements of the fibrinolytic system. Ann N Y Acad Sci. PMID 11460480
- Lykidis A et al. (1997) The role of CDP-diacylglycerol synthetase and phosphatidylinositol synthase activity levels in the regulation of cellular phosphatidylinositol content. J Biol Chem. PMID 9407135
- Peters-Golden M et al. (2003) 5-lipoxygenase and FLAP. Prostaglandins Leukot Essent Fatty Acids. PMID 12895592
- Arbogast S et al. (2009) Oxidative stress in SEPN1-related myopathy: from pathophysiology to treatment. Ann Neurol. PMID 19557870
- Betsholtz IH et al. (1995) Cytochrome P450 CYP27-catalyzed oxidation of C27-steroid into C27-acid. J Steroid Biochem Mol Biol. PMID 7577714
- Kainou T et al. (1999) Identification of the GGPS1 genes encoding geranylgeranyl diphosphate synthases from mouse and human. Biochim Biophys Acta. PMID 10101267
- Bills TK et al. (1977) Selective release of archidonic acid from the phospholipids of human platelets in response to thrombin. J Clin Invest. PMID 874074
- Vásquez-Vivar J (2009) Tetrahydrobiopterin, superoxide, and vascular dysfunction. Free Radic Biol Med. PMID 19628033
- Ahlberg J et al. (1979) Hepatic cholesterol metabolism in normo- and hyperlipidemic patients with cholesterol gallstones. J Lipid Res. PMID 374662
- Choi SW et al. (2000) Folate and carcinogenesis: an integrated scheme. J Nutr. PMID 10720158
- Yang P et al. (2004) Formation and antiproliferative effect of prostaglandin E(3) from eicosapentaenoic acid in human lung cancer cells. J Lipid Res. PMID 14993240
- Jakubowski H (2004) Molecular basis of homocysteine toxicity in humans. Cell Mol Life Sci. PMID 14999406
- Shimojo T et al. (1976) Sphingolipid base metabolism. Stereospecific uptake of proton in the enzymatic conversion of sphinganine 1-phosphate to ethanolamine 1-phosphate. J Biol Chem. PMID 932041
- Guzik TJ et al. (2003) Nitric oxide and superoxide in inflammation and immune regulation. J Physiol Pharmacol.. PMID 14726604
- Becker BF (1993) Towards the physiological function of uric acid. Free Radic Biol Med. PMID 8325534
- Goriely S et al. (2006) Interferon regulatory factor 3 is involved in Toll-like receptor 4 (TLR4)- and TLR3-induced IL-12p35 gene activation. Blood. PMID 16219795
- Itabe H (2009) Oxidative modification of LDL: its pathological role in atherosclerosis. Clin Rev Allergy Immunol. PMID 18987785
- Taki T et al. (1981) Phospholipase D from rat brain. Methods Enzymol. PMID 7278682
- MacDonald IA et al. (1982) Formation of ursodeoxycholic acid from chenodeoxycholic acid by a 7 beta-hydroxysteroid dehydrogenase-elaborating Eubacterium aerofaciens strain cocultured with 7 alpha-hydroxysteroid dehydrogenase-elaborating organisms. Appl Environ Microbiol. PMID 6758698
- Kryukov GV et al. (2003) Characterization of mammalian selenoproteomes. Science. PMID 12775843
- Yamaoka S et al. (2004) Expression cloning of a human cDNA restoring sphingomyelin synthesis and cell growth in sphingomyelin synthase-defective lymphoid cells. J Biol Chem. PMID 14976195